Organism: Mus musculus

Ligands in cell-cell communication lists:
1. Il12b (Interleukin-12 subunit beta): listed by OmniPath ligrecextra; stimulation; PMID 17587057, 12023369, 33606986, 38287195, 29287995
2. Il23a (Interleukin-23 subunit alpha): listed by OmniPath ligrecextra; stimulation; PMID 12023369, 33606986, 38287195, 29287995, 23331499

Receptor: G5E8U4